hsa-miR-5093
Homo sapiens, miRTarBase

Content: experimentally tested microRNA to target interactions; genes are those of the organism named

Weak evidence from HITS-CLIP, PMID 19536157 (8):
- ST6GALNAC5 (ST6 N-acetylgalactosaminide alpha-2,6-sialyltransferase 5)
- CHSY1 (chondroitin sulfate synthase 1)
- CLPTM1L (CLPTM1 like)
- APP (amyloid beta precursor protein)
- ZBTB8A (zinc finger and BTB domain containing 8A)
- ZNF28 (zinc finger protein 28)
- CX3CL1 (C-X3-C motif chemokine ligand 1)
- UCHL3 (ubiquitin C-terminal hydrolase L3)

Weak evidence from HITS-CLIP, PMID 23313552 (4):
- HEXIM1 (HEXIM P-TEFb complex subunit 1)
- SELENOI (selenoprotein I)
- CRAMP1 (cramped chromatin regulator 1)
- AFF1 (ALF transcription elongation factor 1)

Weak evidence from HITS-CLIP, PMID 23824327 (4):
COX19, MAP3K2, RBM22, RBMS3

Weak evidence from HITS-CLIP, PMID 24906430 (2):
- WNT7A (Wnt family member 7A)
- FAM241A (family with sequence similarity 241 member A)

Weak evidence from HITS-CLIP, PMID 27418678 (1):
TTC28

Weak evidence from PAR-CLIP, PMID 20371350 (14):
PPP3CB, WASF1, PANK3, PAIP2, WBP11, SERBP1, PRDM6, HNRNPA3, LRP12, TRIM71, VAMP3, ZNF746, H2AZ1, PODXL

Weak evidence from PAR-CLIP, PMID 21572407 (11):
- ABT1 (activator of basal transcription 1)
- BOLA3 (bolA family member 3)
- CCDC6 (coiled-coil domain containing 6)
- EEF2 (eukaryotic translation elongation factor 2)
- GNPTAB (N-acetylglucosamine-1-phosphate transferase subunits alpha and beta)
- GTF2B (general transcription factor IIB)
- KIAA0408 (KIAA0408)
- SESN2 (sestrin 2)
- SZRD1 (SUZ RNA binding domain containing 1)
- TNFAIP3 (TNF alpha induced protein 3)
- UBE2D2 (ubiquitin conjugating enzyme E2 D2)

Weak evidence from PAR-CLIP, PMID 22012620 (2):
EIF4H, GPR137C

Weak evidence from PAR-CLIP, PMID 22100165 (12):
AIRIM ATXN7 CRPPA MRPL36 OR2C3 PARD6B PSMG1 RMND5A TBCEL ZMYM2 ZNF37A ZNF418

Weak evidence from PAR-CLIP, PMID 23446348 (7):
GPT2, H2AX, HOXA10, PGBD4, RTL8A, SYNPO2L, ZNFX1

Weak evidence from PAR-CLIP, PMID 23592263 (32):
CALU CARM1 CBS DHCR24 E2F3 EIF1AX EPB41L4B GLG1 LCE1A LHPP MAX MRPS21 MSMO1 MXRA7 NDUFS1 OGT RAD50 RCC2 SMKR1 SPRY4 SRP9 STING1 SUCO TBC1D2B TMBIM6
TMEM81 TSR1 UBE2N ZIC5 ZNF34 ZNF460 ZSCAN29

Weak evidence from PAR-CLIP, PMID 23708386 (1):
- ROCK1 (Rho associated coiled-coil containing protein kinase 1)

Weak evidence from PAR-CLIP, PMID 24398324 (5):
CASTOR2 HSPA4L PRICKLE2 SQSTM1 SUMO1

Weak evidence from PAR-CLIP, PMID 26701625 (12):
- DNAJB14 (DnaJ heat shock protein family (Hsp40) member B14)
- TNPO2 (transportin 2)
- STMP1 (short transmembrane mitochondrial protein 1)
- GEM (GTP binding protein overexpressed in skeletal muscle)
- RNF187 (ring finger protein 187)
- FBRS (fibrosin)
- GTPBP2 (GTP binding protein 2)
- CNNM2 (cyclin and CBS domain divalent metal cation transport mediator 2)
- RHBDD1 (rhomboid domain containing 1)
- NPTXR (neuronal pentraxin receptor)
- ESS2 (ess-2 spliceosome associated protein)
- TJAP1 (tight junction associated protein 1)

Weak evidence from PAR-CLIP, PMID 27292025 (3):
LPP NEK3 CANX
